Organism: Homo sapiens
Source: UniProt tissue, tissue

Members (6):
ADCY1, ADCY2, ADCY3, ADCY4, INHA, SLC30A7

Category: Zona fasciculata